Text mining of the figure suggests these Homo sapiens genes: EGFR, AKT1, PIK3R1, PTEN, MTOR, CTD

Caption: The dose-dependent immunotoxic mechanisms of celastrol are caused by modulating the PI3K-Akt signaling pathway
Paper: Dose-dependent immunotoxic mechanisms of celastrol via modulation of the PI3K-Akt signaling pathway. Shaohui Geng, et al. Front Pharmacol. 2025;16(NA). PMC12149175, F0
Pathway figure: Dose-dependent immunotoxic mechanisms of celastrol via modulation of the PI3K-Akt signaling pathway
